Category: Schlafen
Organism: Homo sapiens
Source: UniProt family, family

Members (7):
1. SLFN11, SLFN12, SLFN12L, SLFN13, SLFN14, SLFN5, SLFNL1